Automatic matches of the figure's words to Homo sapiens gene names (unchecked): MBTPS1, PTGER1, PTGER4, PTGER2, SPAG11B, PTGER3, HSPG2, PLCE1, PLCZ1, PLCB1, PLCB2, PLCB3, PLCB4, PLCD1, PLCD3, PLCD4, PLCG1, PLCG2, PTGS2, BCL2, MAPK3, MAPK1, PRRT2, PRKCA, PRKCB, PRKCD, PRKCE, PRKCG, PRKCH, PRKCI, PRKCQ, PRKCZ, PRKD3, NFKB1, CCND2, FOS, FOSB, JUN, JUNB, JUND, FOSL1, FOSL2

Caption: Illustrative scheme of Gq-protein (Gq)-mediated S1P effects in glioblastoma. Activation of S1PR2 and S1PR3 through stimulation of Gq-subunit boosts calcium mobilization and PLC/PKC/ERK1/2 signaling. Following either pathway increases invasion and proliferation by activation of transcription factor activating protein 1 (AP1) and NF-kB-mediated CCND2 expression, respectively. Conversely, S1P also induces cyclo-oxygenase 2 (COX-2) expression and therefore prostaglandin E2 (PGE2) production, in turn, transactivates prostaglandin receptors (EP1-4) receptors leading to a Gi-dependent intracellular signaling mechanism (e.g. activation of the BCL-2/BCL-XL family members). Subsequently, this cascade upturns oxidative stress which is responsible for the transformation of a normal cell to tumor cell, its metastasis and thus survival. Additional abbreviations used in the figure are defined as follows: BCL2; B-cell lymphoma 2; BCL-XL, B-cell lymphoma-extra-large; Gi, Gi-protein; ↑, increased.
Paper: Sphingosine 1-Phosphate (S1P) Signaling in Glioblastoma Multiforme—A Systematic Review. Shailaja Mahajan-Thakur, et al. Int J Mol Sci. 2017 Nov;18(11):2448. PMC5713415, F4
Pathway figure: Illustrative scheme of Gq-protein (Gq)-mediated S1P effects in glioblastoma
